Chlorophyll a biosynthesis I in an organism that the file does not name
Subsystem of OptFlux repository model iAK692, a genome-scale metabolic model of an organism that the file does not name. It holds 1 reaction and 1 gene.

- chlorophyllide a + phytyl-PP + H+ → chlorophyll a + diphosphate in the cytosol. SP0565 (EC 2.5.1.62), encoded by SPLC1_S530330.